Pathway figure: Receptor tyrosine kinases activate heterotrimeric G proteins via phosphorylation within the interdomain cleft of GAi
Paper: Receptor tyrosine kinases activate heterotrimeric G proteins via phosphorylation within the interdomain cleft of Gαi. Nicholas A. Kalogriopoulos, et al. Proc Natl Acad Sci U S A. 2020 Nov 17;117(46):28763-28774. PMC7682395, F6

Caption: Summary of findings and their implications. (A) Activation of inactive GDP-bound Gαiβγ (step 1) within this pathway requires its physical coupling to a ligand-activated RTK within an RTK•GIV•Gαi ternary complex (step 2), and subsequent phosphorylation of Gαi on two tandem sites within the interdomain cleft (step 3). Phosphorylation enhances nucleotide exchange rate of Gαi, regulates cAMP (step 4), and alters cellular phenotypes. (B) Physiologic growth factor-dependent activation of RTKs leads to phosphorylation and activation of Gαi and downstream signaling. (C) Pathologic hyperactivation of this pathway can occur via activating mutations in Gαi (Left), amplification of GIV or RTKs (Right), or activating mutations in RTKs. Such hyperactivation can drive cancer progression and tumor cell phenotypes such as increased tumor cell migration.
